CRISPR system Cascade subunit CasC
KEGG ortholog K19124
Symbol: casC, cse4

Functional classification
* KEGG Orthology (KO) > Brite Hierarchies > Protein families: signaling and cellular processes > Prokaryotic defense system
* Prokaryotic defense system > CRISPR-Cas system > Type I CRISPR-Cas system > Subtype I-E factors

Genes in model organisms
* Escherichia coli K-12 MG1655: casC

References
* Perez-Rodriguez R et al. Envelope stress is a trigger of CRISPR RNA-mediated DNA silencing in Escherichia coli. Mol Microbiol 79:584-99 (2011) doi:10.1111/j.1365-2958.2010.07482.x
